ATP8A1-CDC50A P4-ATPase complex
Organism: Homo sapiens
Complex Portal accession: CPX-6285
Also called: Class 1a flippase complex; ATP8B1-CDC50A flippase complex
Assembly: Heterodimer

A membrane pump which actively translocates, or flips, phospholipids across cell membranes from the exoplasmic to the cytoplasmic leaflet of the lipid bilayer. This generates and maintains membrane lipid asymmetry, a property essential for a wide variety of cellular processes such as vesicle budding and intracellular vesicle trafficking. Transport is accomplished by cyclic changes between two main enzyme conformations, during which the ATP8A1 ATPase is phosphorylated by ATP at a conserved aspartate residue (Asp-409) and subsequently dephosphorylated. CDC50 proteins are required for transport of P4‐ATPases from the endoplasmic reticulum to their final destinations and may also affect the catalytic cycle of the complex. Preferentially translocates phosphatidylserine in the plasma membrane.

Properties: ATP-dependent phosphorylation induces a large rotational movement of the actuator domain of the ATPase around the phosphorylation site in the phosphorylation domain. This is accompanied by lateral shifts of the first and second transmembrane helices, thereby allowing phospholipid binding. The phospholipid head group passes through the hydrophilic cleft, while the acyl chain is exposed toward the lipid environment.

Gene Ontology: plasma membrane (GO:0005886); ATP binding (GO:0005524); ATPase activity (GO:0016887); phospholipid-translocating ATPase complex (GO:1990531); phosphatidylserine flippase activity (GO:0140346)

Components:
1. CDC50A (Cell cycle control protein 50A, UniProt Q9NV96), 1 copy
2. ATP8A1 (Phospholipid-transporting ATPase IA, UniProt Q9Y2Q0), 1 copy

EC: 7.6.2.1
Rhea reactions: RHEA:38567
PDB structures: 6K7G, 6K7H, 6K7J, 6K7I, 6K7K, 6K7L, 6K7N, 6K7M
EMDB maps: EMD-9931, EMD-9932, EMD-9933, EMD-9935, EMD-9934, EMD-9936, EMD-9937, EMD-9938, EMD-9939, EMD-9940, EMD-9942, EMD-9941
Evidence: physical interaction evidence used in manual assertion (ECO:0000353); intact:EBI-25507980
References: PMID 27458383, PMID 31416931, PMID 20961850, PMID 30509129, PMID 25315773, PMID 26567335